Compound: 3-Oxoacyl-[acyl-carrier protein]
KEGG compound C00685

Properties
  Formula: C3H2O2SR2

Reactions
  (3R)-3-Hydroxyacyl-[acyl-carrier protein] + NAD+ <=> 3-Oxoacyl-[acyl-carrier protein] + NADH + H+ (R02766, EC 1.1.1.212)
  (3R)-3-Hydroxyacyl-[acyl-carrier protein] + NADP+ <=> 3-Oxoacyl-[acyl-carrier protein] + NADPH + H+ (R02767, EC 1.1.1.100, 1.1.1.-)
  Acyl-[acyl-carrier protein] + Malonyl-[acyl-carrier protein] <=> 3-Oxoacyl-[acyl-carrier protein] + CO2 + Acyl-carrier protein (R02768, EC 2.3.1.179, 2.3.1.41)
  Acetyl-[acyl-carrier protein] + 3-Oxoacyl-[acyl-carrier protein] <=> 3-Carboxymethyl-3-hydroxy-acyl-[acp] + Acyl-carrier protein (R13237, EC 2.3.3.22)
  3-Oxoacyl-[acyl-carrier protein] + Glycerone phosphate <=> (4-Alkanoyl-5-oxo-2,5-dihydrofuran-3-yl)methyl phosphate + H2O + Acyl-carrier protein (R13418, EC 2.3.1.277)

Pathways
  Fatty acid biosynthesis (map00061)
  Metabolic pathways (map01100)

Comment
  Generic compound in reaction hierarchy
  S-R = acyl-carrier protein

Cross-references
  PubChem: 3954
